RAB9A (Homo sapiens): relations recorded in Comparative Toxicogenomics Database
This database curates links between chemicals and genes. Its gene-to-gene pairs are inferred by rule, often only because both genes are linked to the same chemical, so the cited papers may not show a direct effect.

RAB9A is affected by 4,4'-sulfonyldiphenol [PMID 31945527]; Bisphenol B [PMID 34186270]; CGP 52608 [PMID 28238834]; L-methionine [PMID 17116298]; Lactic Acid [PMID 30851411]; N(alpha)-methyl-L-tryptophan [PMID 31054353]; Vincristine [PMID 23649840]; aflatoxin B1 [PMID 27153756]; aristolochic acid A [PMID 33212167]; benzo[a]pyrene [PMID 27901495]; bis(2-ethylhexyl) phthalate [PMID 31163220]; bisphenol A [PMID 25181051, 29275510, 33296240]; caffeine [PMID 35688186]; coumarin [PMID 35688186]; cyclosporin A [PMID 20106945, 25562108]; cylindrospermopsin [PMID 24921660]; dicrotophos [PMID 28302478]; diethylstilbestrol [PMID 36621641]; homocysteine [PMID 17116298]; ivermectin [PMID 32959892]; ketoconazole [PMID 36621641]; leflunomide [PMID 28988120]; nickel dichloride [PMID 17547211]; perfluorooctanoic acid [PMID 26879310]; phenobarbital [PMID 19159669].
RAB9A is affected by phenol [PMID 17547211]; silicon dioxide [PMID 25895662]; tunicamycin [PMID 29453283]; zoledronic acid [PMID 28871336].
RAB9A is in a complex with RORA.